# Bitolterol
KEGG drug group DG01056

[Class]
  Cardiovascular agent
  DG01456  Adrenergic receptor agonist
  DG01455  beta-Adrenergic receptor agonist
  DG01452  beta2-Adrenergic receptor agonist
  DG01951  Catecholamine adrenergic receptor agonist

[Members]
  D07534  Bitolterol (INN)
  D00684  Bitolterol mesylate (USAN); Bitolterol mesilate (JAN)

[Comment]
  ATC code: R03AC17
